Organism: Homo sapiens
Type: enzyme
EC: 2.7.9.3
General function: Involved in catalytic activity
Specific function: Synthesizes selenophosphate from selenide and ATP.
Domains: AIRS (PF00586), AIRS_C (PF02769)

Reactions:
reaction R03595 (experimental data)

Pathways:
Selenocompound metabolism (map00450)

Associated metabolites:
Adenosine monophosphate; Adenosine triphosphate; Phosphate; Water; Phosphoroselenoic acid; Hydrogen selenide; Selenium

Gene Ontology:
Biological process: cellular protein modification process
Function: binding; catalytic activity; transferase activity; transferase activity, transferring phosphorus-containing groups; kinase activity; nucleoside binding; purine nucleoside binding; adenyl nucleotide binding; adenyl ribonucleotide binding; atp binding; selenide, water dikinase activity
Molecular function: ATP binding; GTP binding; selenide, water dikinase activity

References:
PMID 15489334, PMID 19413330, PMID 15164054, PMID 7665581, PMID 19477186

Protein: Selenide, water dikinase 1 (gene SEPHS1, UniProt P49903, HMDBP00653, locus 10p14); also called Selenium donor protein 1, Selenophosphate synthase 1